CD4: pathway-derived functional interactions
Reactome functional interaction network. Organism: Homo sapiens.

CD4 acts on [activation, catalysis, inhibition] PTPN11.
CD4 acts on [activation, catalysis] GRAP2, LAT, LCP2, PRKCQ.
CD4 acts on [activation, same complex, shared input] CBL.
CD4 acts on [activation, same reaction] ITK.
CD4 acts on [activation] DBNL, FYB1, MAP4K1, SHC1, VAV1.
CD4 acts on [catalysis, same complex, shared input] RPS27A, UBA52, UBB, UBC, ZAP70.
CD4 acts on [catalysis] PLCG1.
CD4 acts on and is acted on by [activation, catalysis] CSK, PAG1, PTPN6.
CD4 acts on and is acted on by [activation, same reaction] CD28, CD80, CD86.
CD4 acts on and is acted on by [catalysis, same complex, shared input] CD247, CD3D, CD3E, CD3G, HLA-DPA1, HLA-DPB1, HLA-DQA1, HLA-DQA2, HLA-DQB1, HLA-DQB2, HLA-DRA, HLA-DRB1, HLA-DRB3, HLA-DRB4, HLA-DRB5, LCK, TRAC, TRAV19, TRAV29DV5, TRAV8-4, TRBC1, TRBV12-3, TRBV7-9.
CD4 is acted on by [activation] GNB1, GNG2.
CD4 is acted on by [catalysis] ADRM1, CD274, PDCD1, PDCD1LG2, PSMA1, PSMA2, PSMA3, PSMA4, PSMA5, PSMA6, PSMA7, PSMB1, PSMB2, PSMB3, PSMB4, PSMB5, PSMB6, PSMB7, PSMC1, PSMC2, PSMC3, PSMC4, PSMC5, PSMC6, PSMD1, PSMD11, PSMD12, PSMD13, PSMD14, PSMD2, PSMD3, PSMD6, PSMD7, PSMD8, PTPN22, SEM1.
CD4 is acted on by [expression control] CREB1, CTCF, EGR1, EP300, ETS1, ETS2, FOSL2, GATA2, JUN, MAX, MYB, SMARCC1, YY1.
CD4 is functionally linked, without direction, to [catalysis, inhibition] PTPRC, PTPRJ.
CD4 is functionally linked, without direction, to [same complex, same reaction, shared input] FYN.
CD4 is functionally linked, without direction, to [same complex, shared input] AAK1, ACTR2, ACTR3, AMPH, ARF1, ARPC1A, ARPC2, ARPC3, ARPC4, ARPC5, ATP6V1H, BIN1, BTRC, CCR5, CLTA, CLTB, CLTC, CLTCL1, COPA, CTTN, CXCR4, DEFA1, DEFA3, DNAJC6, DNM2, EPS15, FCHO1, FCHO2, FNBP1, FNBP1L, GAK, GAPVD1, HIP1, HIP1R, HSPA8, IL16, ITSN1, NECAP1, OCRL, PACSIN2, PIK3C2A, PPIA, RAB5A, REPS1, SGIP1, SH3BP2, SH3GL2, SKP1, SLA2, SNX9, SYNJ1, SYNJ2, TRAV3, TRB, TRIP10, WASL.
CD4 is functionally linked, without direction, to [same reaction] IL12A, IL12B, IL12RB1, IL12RB2, JAK2, STAT4, TBX21, TYK2.
CD4 is inhibited by (-) [inhibition, same complex, shared input] AP2A1, AP2A2, AP2B1, AP2M1, AP2S1.
CD4 is inhibited by (-) [inhibition] CD101, GNAI1, GNAI2, GNAI3, GNAO1, GNAZ, RGS1.